Complex: Kcna1-Kcnab1 complex
Organism: Rattus norvegicus
Source: CORUM 5.0

Subunits:
Kcna1
Kcnab1